Cholesterol biosynthesis pathway
Homo sapiens pathway, WikiPathways WP197
Classified as: cholesterol biosynthetic pathway

Cholesterol is a waxy steroid metabolite found in the cell membranes and transported in the blood plasma of all animals. It is an essential structural component of mammalian cell membranes, where it is required to establish proper membrane permeability and fluidity. In addition, cholesterol is an important component for the manufacture of bile acids, steroid hormones, and several fat-soluble vitamins. Cholesterol is the principal sterol synthesized by animals, but small quantities are synthesized in other eukaryotes, such as plants and fungi. It is almost completely absent among prokaryotes, which include bacteria.

Source: Wikipedia

Proteins on this pathway have targeted assays available via the CPTAC Assay Portal

How the pathway is wired:
- [Fatty acid beta-oxidation] -> Acetyl-CoA
- Acetyl-CoA => HMG-CoA (catalysed by HMGCS1)
- HMG-CoA => Mevalonic acid (catalysed by HMGCR)
- Mevalonic acid => Mevalonic acid-5P (catalysed by MVK)
- Mevalonic acid-5P => Mevalonic acid 5-pyrophosphate (catalysed by PMVK)
- Mevalonic acid 5-pyrophosphate => isopentenyl pyrophosphate (catalysed by MVD)
- Dimethylallyl pyrophosphate <=> isopentenyl pyrophosphate (catalysed by IDI1)
- Dimethylallyl pyrophosphate + isopentenyl pyrophosphate => Geranyl-PP (catalysed by FDPS)
- Geranyl-PP + isopentenyl pyrophosphate => Farnesyl pyrophosphate (catalysed by FDPS)
- Farnesyl pyrophosphate => Squalene (catalysed by FDFT1)
- Squalene => (S)-2,3-Epoxysqualene (catalysed by SQLE)
- (S)-2,3-Epoxysqualene => Lanosterin (catalysed by LSS)
- Lanosterin => Lathosterol (catalysed by (NSDHL, SC4MOL (MSMO1), CYP51A1); dashed line)
- Lathosterol => 7-Dehydrocholesterol (catalysed by SC5DL)
- 7-Dehydrocholesterol => Cholesterol (catalysed by DHCR7)

Members (15): NSDHL, FDPS, HMGCS1, MSMO1, SQLE, IDI1, MVD, CYP51A1, HMGCR, DHCR7, PMVK, SC5D, FDFT1, LSS, MVK

Compounds: (S)-2,3-Epoxysqualene, Mevalonic acid, Farnesyl pyrophosphate, Lathosterol, Lanosterin, Mevalonic acid 5-pyrophosphate, 7-Dehydrocholesterol, isopentenyl pyrophosphate, HMG-CoA, Geranyl-PP, Cholesterol, Mevalonic acid-5P, Squalene, Acetyl-CoA, Dimethylallyl pyrophosphate

Linked pathways: Fatty acid beta-oxidation
Notes on components:
- NSDHL: NAD(P) dependent steroid dehydrogenase-like
References:
- Porter FD (2002) Malformation syndromes due to inborn errors of cholesterol synthesis. J Clin Invest. PMID 12235098